Diethylhexyl Phthalate
organism not stated, Comparative Toxicogenomics Database, MeSH D004051

Diethylhexyl Phthalate results in decreased expression of protein:
- GJA1, VIM (PMID 20920545)

Diethylhexyl Phthalate results in increased activity of protein:
- ESR1 (PMID 24994688)

Diethylhexyl Phthalate results in decreased activity of protein:
- ESR2 (PMID 24994688)

Diethylhexyl Phthalate results in increased expression of mRNA:
- NR3C1 (PMID 24518828)

Interactions in context:
- Dexamethasone promotes the reaction [[Diethylhexyl Phthalate co-treated with NR1I2 protein] results in increased expression of CYP3A4 mRNA] (PMID 18332045)
- [Diethylhexyl Phthalate co-treated with NR1I2 protein] results in increased expression of CYP3A4 mRNA (PMID 18332045)
- Mifepristone inhibits the reaction [Dexamethasone promotes the reaction [[Diethylhexyl Phthalate co-treated with NR1I2 protein] results in increased expression of CYP3A4 mRNA]] (PMID 18332045)
- NR3C1 mRNA affects the reaction [Dexamethasone promotes the reaction [[Diethylhexyl Phthalate co-treated with NR1I2 protein] results in increased expression of CYP3A4 mRNA]] (PMID 18332045)
- Diethylhexyl Phthalate binds to and results in increased activity of PPARA protein (PMID 15833929)
- Diethylhexyl Phthalate inhibits the reaction [Triiodothyronine results in increased activity of THRB protein] (PMID 19643168)

Effects on cell and tissue processes:
- Diethylhexyl Phthalate inhibits the reaction [[Fatty Acids, Unsaturated co-treated with Choline deficiency] results in increased membrane lipid catabolic process] (PMID 3554467)
- Diethylhexyl Phthalate inhibits the reaction [[Methapyrilene co-treated with Choline deficiency] results in increased membrane lipid catabolic process] (PMID 3554467)
